Pathway figure: Tyrosine phosphatase SHP2 is required for the proper timing of neurogenesis and gliogenesis and the balance between them during CNS development
Paper: Neurons or Glia? Can SHP2 Know It All?. Volkan Coskun, et al. Sci STKE. ;2007(410):pe58-pe58. PMC4211625, F1
Possible Homo sapiens genes, matched automatically to the figure's text: LIF, CNTF, GAB1, GRB2, STAT1, STAT3, MYC

Caption: The tyrosine phosphatase SHP2 is required for the proper timing of neurogenesis and gliogenesis and the balance between them during CNS development. SHP2 enhances neurogenesis through the growth factor–receptor tyrosine kinase (RTK)–activated MEK-ERK pathway (green arrows) together with proneural bHLH factors. SHP2 also prevents early onset of gliogenesis by inhibiting the CNTF-, LIF-gp130–, and LIFRβ-activated JAK-STAT pathway (purple arrows) during the neurogenic period. Moreover, SHP2 is required for maintaining NPC proliferation through other signaling pathways such as the phosphatidylinositol 3-kinase (PI3K)-AKT pathway (blue arrows), as well as ERK-Myc-Bmi–mediated pathways.
